MNXR130211: dipeptidyl-peptidase IV

Reaction: L-proline (MNXM114) + L-Leucyl-L-alanine (MNXM1371085) = Leu-Ala-Pro (MNXM168207) + H2O (WATER)
Not balanced or not checked.
Compounds:
- L-proline (MNXM114; chebi:60039), C5H9NO2, charge 0, SMILES O=C([O-])[C@@H]1CCC[NH2+]1
- L-Leucyl-L-alanine (MNXM1371085; sabiorkM:24771), C9H18N2O3, charge 0, SMILES CC(C)CC(N)C(O)=NC(C)C(=O)O
- Leu-Ala-Pro (MNXM168207; sabiorkM:26153)
- H2O (WATER; mnx:WATER), H2O, charge 0, SMILES [H]O[H]
EC numbers: 3.4.14.5 (dipeptidyl-peptidase IV)

The same reaction in each source database:
- SABIO-RK 10996: H2O + Leu-Ala-Pro = L-Proline + Leu-Ala
